# cut4 (Phospholipase Culp4, O06319), Mycobacterium tuberculosis H37Rv

Lipid metabolism enzyme curated in SwissLipids (SLP:000001447). Curated reactions: 2.

1. 1,2-dihexadecanoyl-sn-glycero-3-phosphocholine + H2O => 1-hexadecanoyl-sn-glycero-3-phosphocholine + hexadecanoate + H+ (RHEA:41224)
2. H2O + butanoate ester => aliphatic alcohol + H+ + butyrate (RHEA:47349)